Relations of Homo sapiens LPAR5 in Comparative Toxicogenomics Database, through Pathway Commons
This database curates links between chemicals and genes. Its gene-to-gene pairs are inferred by rule, often only because both genes are linked to the same chemical, so the cited papers may not show a direct effect.

LPAR5 has its expression controlled by NOG [PMID 27188386]; TGFB1 [PMID 30165855].
LPAR5 has its state changed by ENPP2 [PMID 30102254].
LPAR5 is affected by 17beta-estradiol [PMID 30165855]; 2-palmitoylglycerol [PMID 37199045]; Copper [PMID 30911355]; N(alpha)-methyl-L-tryptophan [PMID 31054353]; S-(1,2-dichlorovinyl)-L-cysteine [PMID 35811015]; aflatoxin B1 [PMID 27153756]; benzo[a]pyrene [PMID 27901495, 30157460]; benzo[e]pyrene [PMID 30157460]; bis(2-ethylhexyl) phthalate [PMID 31163220]; chelator [PMID 30911355]; dorsomorphin [PMID 27188386]; doxorubicin [PMID 29803840]; endocannabinoid [PMID 30102254]; leflunomide [PMID 28988120]; lipopolysaccharide [PMID 35811015]; lysophosphatidic acid; methapyrilene [PMID 30157460]; poly(ethylene glycol) [PMID 24888373]; quercitrin [PMID 25193878]; silicon dioxide [PMID 25895662]; urethane [PMID 28818685]; valproic acid [PMID 24383497, 26272509, 27188386, 28001369, 29154799].